EC 2.8.4.6: S-methyl-1-thioxylulose 5-phosphate methylthiotransferase

Reaction catalysed:
- S-methyl-1-thio-D-xylulose 5-phosphate + glutathione = S-(methylsulfanyl)glutathione + 1-deoxy-D-xylulose 5-phosphate
Other names: 1-methylthioxylulose 5-phosphate sulfurylase
Comments:
- The enzyme, characterized from the bacterium Rhodospirillum rubrum, belongs to the cupin superfamily and contains a manganese ion.
- It participates in an anaerobic salvage pathway that restores methionine from S-methyl-5'-thioadenosine.
- The enzyme was assayed in vitro using L-dithiothreitol instead of glutathione.
Class: Transferases (EC 2.-.-.-) > Transferring sulfur-containing groups (EC 2.8.-.-) > Transferring alkylthio groups (EC 2.8.4.-)
Rhea reactions: S-methyl-1-thio-D-xylulose 5-phosphate + glutathione = S-(methylsulfanyl)glutathione + 1-deoxy-D-xylulose 5-phosphate (RHEA:57080)
Pathways recorded on its proteins:
- Amino-acid biosynthesis; L-methionine biosynthesis via salvage pathway (1)
- Metabolic intermediate biosynthesis; 1-deoxy-D-xylulose 5-phosphate biosynthesis (1)

Swiss-Prot proteins (1 in 1 organisms):
- Rhodospirillum rubrum (strain ATCC 11170 / ATH 1.1.1 / DSM 467 / LMG 4362 / NCIMB 8255 / S1): cupin (Q2RSU5)
